CBX4 (Homo sapiens): relations recorded in Comparative Toxicogenomics Database
Pathway Commons computed the links between genes from records about chemicals. Many just mean that two genes share a chemical or a treatment in the cited papers.

CBX4 has its expression controlled by NAT10 [PMID 35877022].
CBX4 has its state changed by OGA.
CBX4 is affected by (-)-epigallocatechin 3-gallate [PMID 22079256]; Arsenic [PMID 25304211]; Arsenic Trioxide [PMID 28318385]; FR900359 [PMID 37730182]; Licochalcone B [PMID 33647349]; N-methyl-4-phenylpyridinium [PMID 24810058]; Zinc deficiency [PMID 18593933]; acrylamide [PMID 32763439]; antimycin A [PMID 33512557]; aristolochic acid A [PMID 33212167]; arsenite(3-) [PMID 23974009]; atrazine [PMID 22378314]; benzo[a]pyrene [PMID 27901495]; benzo[a]pyrene diol epoxide I [PMID 20018196]; bisphenol A [PMID 21786754, 30903817]; butan-1-ol [PMID 29432896]; caffeine [PMID 35688186]; chloropicrin [PMID 26352163]; cisplatin [PMID 27594783]; cobalt dichloride [PMID 19376846]; copper(II) sulfate [PMID 19549813]; coumestrol [PMID 19167446]; cyclosporin A [PMID 20106945, 25562108, 27989131]; deguelin [PMID 33512557]; depsipeptide [PMID 17064661].
CBX4 is affected by diethyl maleate [PMID 33545341]; doxorubicin [PMID 29803840]; enzyme inhibitor [PMID 23301498]; ethyl methanesulfonate [PMID 23649840]; fenpyroximate [PMID 33512557]; formaldehyde [PMID 20655997, 23649840]; leflunomide [PMID 28988120]; methyl methanesulfonate [PMID 23649840]; methylisothiazolinone [PMID 31629900]; methylmercury chloride [PMID 28001369]; niclosamide [PMID 26452273, 36318118]; ozone [PMID 35430440]; paracetamol [PMID 21420995, 29067470, 33387578]; perfluorononanoic acid [PMID 32588087]; picoxystrobin [PMID 33512557]; potassium chromate [PMID 22079256]; silicon dioxide [PMID 19073995, 25351596, 33720480]; sunitinib [PMID 31533062]; tebufenpyrad [PMID 33512557]; thifluzamide [PMID 33512557]; tunicamycin [PMID 22378314, 33545341]; urethane [PMID 28818685]; valproic acid [PMID 19136453, 23179753, 24935251, 25979313, 29154799].